WNK1 (WNK lysine deficient protein kinase 1)
Mus musculus, Phospho.ELM

Substrates and sites (1):
- Syt2 (synaptotagmin II): T202 KKYETKVHRKTLNPAFNETFT; T386 KIFVGSNATGTELRHWSDMLA; PMID 15350218
